Curated chemical-gene interactions, Comparative Toxicogenomics Database
Organism: Mus musculus

Interactions in context:
- the compound inhibits the reaction [Cadmium Chloride results in increased expression of ICAM1 mRNA] (PMID 15240131)
- the compound inhibits the reaction [Cadmium Chloride results in increased expression of ICAM1 protein] (PMID 15240131)
- the compound inhibits the reaction [Lipopolysaccharides results in increased expression of IL1B mRNA] (PMID 33377310)
- the compound inhibits the reaction [Lipopolysaccharides results in increased expression of IL1B protein] (PMID 33377310)
- the compound inhibits the reaction [Lipopolysaccharides results in increased expression of IL6 mRNA] (PMID 33377310)
- the compound inhibits the reaction [Lipopolysaccharides results in increased expression of IL6 protein] (PMID 33377310)
- the compound inhibits the reaction [Hydrogen Peroxide results in increased phosphorylation of NFKBIA protein] (PMID 26447207)
- the compound inhibits the reaction [Hydrogen Peroxide results in decreased expression of PRDX6 protein] (PMID 26447207)
- the compound inhibits the reaction [Hydrogen Peroxide affects the localization of RELA protein] (PMID 26447207)
- the compound inhibits the reaction [Lipopolysaccharides results in increased expression of TLR2 mRNA] (PMID 12888452)
- the compound inhibits the reaction [Lipopolysaccharides results in increased expression of TNF mRNA] (PMID 33377310)
- the compound inhibits the reaction [Lipopolysaccharides results in increased expression of TNF protein] (PMID 33377310)

Effects on cell and tissue processes:
- the compound inhibits the reaction [Hydrogen Peroxide results in decreased cellular metabolic process], in Hippocampus, Cell Line, Transformed (PMID 26447207)
- the compound inhibits the reaction [[Hydrogen Peroxide results in increased protein import into nucleus] which results in increased import of RELA protein], in Hippocampus, Cell Line, Transformed (PMID 26447207)

Compound: SN50 peptide (MeSH C118258)
